MNXR155652: Diacylglycerol kinase(18:0/20:4(5Z,8Z,11Z,14Z))

Reaction: 1,2-Diacyl-sn-glycerol(18:0/20:4(5Z,8Z,11Z,14Z)) (MNXM1091538) + ATP (MNXM3) = 1-octadecanoyl-2-5,8,11,14-eicosatetraenoyl-sn-glycerol-3-phosphate (MNXM1093550) + ADP (MNXM40333)
Not balanced or not checked.
Compounds:
- 1,2-Diacyl-sn-glycerol(18:0/20:4(5Z,8Z,11Z,14Z)) (MNXM1091538; biggM:12dgr180204n6)
- ATP (MNXM3; chebi:30616), C10H12N5O13P3, charge -4, SMILES NC1=NC=NC2=C1N=CN2[C@@H]1O[C@H](COP(=O)([O-])OP(=O)([O-])OP(=O)([O-])[O-])[C@@H](O)[C@H]1O
- 1-octadecanoyl-2-5,8,11,14-eicosatetraenoyl-sn-glycerol-3-phosphate (MNXM1093550; biggM:pa180204n6)
- ADP (MNXM40333; chebi:456216), C10H12N5O10P2, charge -3, SMILES NC1=NC=NC2=C1N=CN2[C@@H]1O[C@H](COP(=O)([O-])OP(=O)([O-])[O-])[C@@H](O)[C@H]1O

The same reaction in each source database:
- BiGG DAGK_STC_ARA_c (Diacylglycerol kinase(18:0/20:4(5Z,8Z,11Z,14Z))): ADP C10H12N5O10P2 + H+ + 1-octadecanoyl-2-5,8,11,14-eicosatetraenoyl-sn-glycerol-3-phosphate = ATP C10H12N5O13P3 + 1,2-Diacyl-sn-glycerol(18:0/20:4(5Z,8Z,11Z,14Z))
